Pathway figure: The Leaf Epidermome of Catharanthus roseus Reveals Its Biochemical Specialization
Paper: The Leaf Epidermome of Catharanthus roseus Reveals Its Biochemical Specialization. Jun Murata, et al. Plant Cell. 2008 Mar;20(3):524-542. PMC2329939, F9
Candidate Homo sapiens genes, from OCR of the figure and alias matching: ALDH3A2, MIA

Caption: Catharanthus Leaf Epidermal Cells Express the MIA, MVA/Triterpene, VLFA, and Flavonoid Biosynthetic Pathways.The EST sequencing analysis described in this study suggests that the complete MVA/triterpene pathway is expressed in leaf epidermal cells and that the triterpenes being produced are exported outside the cell into the surface of the leaves. Similarly the entire pathway for VLFA biosynthesis is also expressed in this cell type and is exported to produce the surface wax layer of Catharanthus leaves. Flavonoid biosynthesis also appears within these same epidermal cells where flavonoid products accumulate within epidermal cell vacuoles as suggested by . The model also proposes that most of the vindoline pathway up to and including 16-methoxytabersonine is expressed in the leaf epidermis and an undetermined intermediate is then transported to adjacent mesophyll cells, specialized idioblasts, and/or laticifers, for final elaboration into vindoline. To permit this complex transport, strict control mechanisms appear to be operating and these have yet to be characterized. In contrast with leaf epidermal cells that are enriched in the MVA pathway that supplies IPP for the biosynthesis of triterpenes, there is strong evidence that the IPAP cells preferentially express the MEP pathway and G10H. This raises questions about the roles played by these two cell types in supplying the necessary IPP for the biosynthesis of secologanin within the leaf epidermis.
